Reaction: N-Methyl-glutaramate + NH4(+) = glutaramic acid + methylamine
Not balanced or not checked.

The same reaction in each source database:
- SABIO-RK: Methylamine + Glutaramate = NH3 + N-Methyl-glutaramate

Names: omega-amidase
EC numbers: 3.5.1.3 (omega-amidase)
Source identifiers: SABIO-RK 10210
MetaNetX MNXR129519
